Curated lipid reactions of one Eggerthella lenta DSM 2243 enzyme (SwissLipids):

1. NAD+ + deoxycholate => NADH + 12alpha-hydroxy-3-oxo-5beta-cholan-24-oate + H+ (RHEA:47485)
2. 12alpha-hydroxy-3-oxo-5beta-cholan-24-oate + NADH + H(+) => deoxycholate + NAD(+) (RHEA:47486)
3. lithocholate + NAD+ => 3-oxo-5beta-cholan-24-oate + H+ + NADH (RHEA:19586)
4. cholate + NAD+ => H+ + 7alpha,12alpha-dihydroxy-3-oxo-5beta-cholan-24-oate + NADH (RHEA:47525)
5. chenodeoxycholate + NAD+ => NADH + H+ + 7alpha-hydroxy-3-oxo-5beta-cholan-24-oate (RHEA:47533)

The entry described above is Elen_0690 (3alpha-hydroxysteroid dehydrogenase, C8WMP0), Eggerthella lenta DSM 2243.